Organism: Escherichia coli K-12 MG1655
EC: 2.7.13.3
Location: Cell inner membrane; Multi-pass membrane protein
General function: Signal transduction mechanisms
Specific function: This protein is involved in several diverse cellular processes, such as the functioning of acetohydroxyacid synthetase I, in the biosynthesis of isoleucine and valine, the traJ protein activation activity for tra gene expression in F plasmid, and the synthesis, translocation, or stability of cell envelope proteins. Activates cpxR by phosphorylation

Pathways:
Cationic antimicrobial peptide (CAMP) resistance (eco01503)

Gene Ontology:
Component: cell part; integral to membrane; intrinsic to membrane; membrane; membrane part
Function: adenyl nucleotide binding; adenyl ribonucleotide binding; ATP binding; binding; catalytic activity; kinase activity; molecular transducer activity; nucleoside binding; protein histidine kinase activity; protein kinase activity; purine nucleoside binding; signal transducer activity; transferase activity; transferase activity, transferring phosphorus-containing groups; two-component sensor activity
Process: biological regulation; cellular metabolic process; metabolic process; peptidyl-histidine phosphorylation; phosphate metabolic process; phosphorus metabolic process; phosphorylation; protein amino acid phosphorylation; regulation of biological process; regulation of cellular process; signal transduction

References:
PMID 3007473, PMID 9278503, PMID 15919996, PMID 16738553, PMID 8346018, PMID 2185221, PMID 3058985

Protein: Sensor protein cpxA (cpxA, b3911, UniProt P0AE82)